Text mining of the figure suggests these Homo sapiens genes: TNF, MYD88, MAVS, NLRP3, GSDMD

Caption: Activation mechanism of the NLRP3 inflammasome. Initiation signal (Signal 1): NLRP3 recognizes DAMPs and PAMPs, activating the NF-κB signaling pathway through mediating cytokines such as IL-1β and TNF-α. In turn, it promotes the activation of NLRP3, Pro-IL-18, and Pro-IL-1β, resulting in the expression of precursor proteins. Activation signal (Signal 2): The NLRP3 inflammasome is triggered through multiple pathways, including the ion activation pathway, mitochondrial damage with reactive oxygen species generation, and lysosome rupture. The NLRP3 inflammasome consists of three main components: the NLRP3 protein, ASC, and the effector molecule caspase-1. Upon activation, caspase-1 cleaves the precursors of IL-1β and IL-18, converting them into their active forms. Subsequently, IL-18 initiates subsequent signaling pathways, participating in various inflammatory reactions and exerting biological effects. Furthermore, NLRP3 can also stimulate caspase-1 to cleave GSDMD, forming N-GSDMD and triggering pyroptosis.
Paper: Autophagy and Inflammation: Regulatory Roles in Viral Infections. Li Chen, et al. Biomolecules. 2023 Oct;13(10):1454. PMC10604974, F3
Pathway figure: Activation mechanism of the NLRP3 inflammasome
